A compound

Properties:
- Formula: C23H23NO
- Exact mass: 329.178
- Mol weight: 329.4348

Classification:
- Pesticides > Obsolete pesticides > Others > Molluscacide

This compound is Trifenmorph.
KEGG compound C19144
Also called: 4-Tritylmorpholine

Cross-references:
- CAS: 1420-06-0
- PubChem: 124489816
- ChEBI: 82264
